Relations of Homo sapiens NCAM1 in Comparative Toxicogenomics Database, through Pathway Commons
Gene-to-gene relations here were derived automatically, often by joining two papers through a shared chemical. They need not mean that one gene acts on the other.

NCAM1 has its expression controlled by FGF2 [PMID 37664457]; NOG [PMID 27188386]; PON1 [PMID 21673326].
NCAM1 is affected by 1,2,5,6,9,10-hexabromocyclododecane [PMID 19938002]; 2-(2-amino-3-methoxyphenyl)chromen-4-one [PMID 20883105]; 2-methylcholine [PMID 21179406]; 2-palmitoylglycerol [PMID 37199045]; 3,3',5,5'-tetrabromobisphenol A [PMID 21623697]; 4,4'-sulfonyldiphenol [PMID 34979203]; Aflatoxin B2 alpha [PMID 30157460]; Arsenic [PMID 18414638, 24675094]; FR900359 [PMID 37730182]; acrylamide [PMID 20708675]; aflatoxin B1 [PMID 30157460]; all-trans-retinoic acid [PMID 25614230, 33167477]; antimycin A [PMID 33512557]; atrazine [PMID 18585445, 34146662]; azoxystrobin [PMID 33512557]; benzo[a]pyrene [PMID 27901495, 30157460]; benzo[e]pyrene [PMID 30157460]; bis(2-chloroethyl) sulfide [PMID 33491125]; bis(2-ethylhexyl) phthalate [PMID 31163220]; bisphenol A [PMID 31601247]; butanal [PMID 26079696]; cadmium atom [PMID 21694771]; chlorpyrifos [PMID 18668222, 28112198]; cyclosporin A [PMID 33631201]; dorsomorphin [PMID 27188386].
NCAM1 is affected by doxorubicin [PMID 29803840]; folic acid [PMID 16361273]; fonofos [PMID 22847954]; lead(0) [PMID 21182862]; mercury dibromide [PMID 26272509, 27188386]; methapyrilene [PMID 30157460]; methylmercury chloride [PMID 28001369]; methylmercury compound [PMID 19150642]; nickel atom [PMID 24768652]; nickel dichloride [PMID 25614230]; p-chloromercuribenzoic acid [PMID 26272509, 27188386]; paracetamol [PMID 25458485, 29067470]; paraquat [PMID 35182771]; parathion [PMID 22847954]; phorbol 13-acetate 12-myristate [PMID 20883105]; picoxystrobin [PMID 33512557]; pyrimidifen [PMID 33512557]; rotenone [PMID 33512557]; sodium arsenite [PMID 23137061, 23811142, 25493608]; sunitinib [PMID 31533062]; terbufos [PMID 22847954]; tert-butyl hydroperoxide [PMID 15336504]; thimerosal [PMID 27188386]; tributylstannane [PMID 20883105]; trichostatin A [PMID 24935251, 26272509, 27188386, 28542535].
NCAM1 is affected by valproic acid [PMID 19101580, 23179753, 24383497, 24935251, 25192806, 25979313 and 3 more]; vorinostat [PMID 27188386].